MNXR130159: streptopain

Reaction: LG-3-nitrotyrosine (MNXM164886) + 2-Aminobenzoyl-KVN (MNXM165798) = 2-Aminobenzoyl-KVNLG-3-nitrotyrosine (MNXM165799) + H2O (WATER)
Not balanced or not checked.
Compounds:
- LG-3-nitrotyrosine (MNXM164886; sabiorkM:26075)
- 2-Aminobenzoyl-KVN (MNXM165798; sabiorkM:26085)
- 2-Aminobenzoyl-KVNLG-3-nitrotyrosine (MNXM165799; sabiorkM:26086)
- H2O (WATER; mnx:WATER), H2O, charge 0, SMILES [H]O[H]
EC numbers: 3.4.22.10 (streptopain)

The same reaction in each source database:
- SABIO-RK 10922: H2O + 2-Aminobenzoyl-KVNLG-3-nitrotyrosine = LG-3-nitrotyrosine + 2-Aminobenzoyl-KVN
